Causal activity model. Organism: Danio rerio.

1. activity of sema6ca [mutant phenotype: PMID 35465091]
   is causally upstream of or within branching involved in blood vessel morphogenesis [mutant phenotype: PMID 35465091]

2. activity of sema6ca [mutant phenotype: PMID 35465091]
   is causally upstream of or within axonogenesis [mutant phenotype: PMID 35465091]
Other statements:
- axonogenesis
- branching involved in blood vessel morphogenesis
- molecular_function
- sema6ca

Gene products: sema6ca

Model: vascular and neuronal patterning enabled by sema6d (D.rerio)